Curated chemical-gene interactions, Comparative Toxicogenomics Database
Organism: organism not stated

Interactions in context:
- the compound promotes the reaction [ESR1 protein binds to ESR1 protein] (PMID 34848279)

Compound: icaritin (MeSH C499403)
